Curated lipid reactions of one Homo sapiens enzyme (SwissLipids):

- hexadecanoyl-CoA + L-serine + H+ => CO2 + 3-dehydro-D-sphinganine + CoA [RHEA:14762]
- H+ + L-serine + tetradecanoyl-CoA => CO2 + 3-dehydrohexadecasphinganine(1+) + CoA [RHEA:35676]
- dodecanoyl-CoA + L-serine + H+ => CO2 + 3-dehydrotetradecasphinganine(1+) + CoA [RHEA:35680]

The entry described above is SPTLC1-SPTLC3-SPTSSA (Serine palmitoyltransferase 1, O15269, Q969W0, Q9NUV7), Homo sapiens.